Syndecan-1-syntenin-1-ALIX complex
Organism: Homo sapiens
Complex Portal accession: CPX-3282

Exosome complex that is assembled in the multivesicular body (MVB) membrane and chaperoned to the exosome by the ESCRT-III machinery. A potential regulator of membrane trafficking and heparan sulphate-assisted signalling.

Gene Ontology: syndecan-syntenin-ALIX complex (GO:1990562); chaperone binding (GO:0051087); extracellular vesicular exosome assembly (GO:0071971)

Components:
SDCBP (Syntenin-1, UniProt O00560)
SDC1 (Syndecan-1, UniProt P18827)
PDCD6IP (Programmed cell death 6-interacting protein, UniProt Q8WUM4)

Evidence: physical interaction evidence used in manual assertion (ECO:0000353); intact:EBI-9985124
References: PMID 16533050, PMID 22743708